interruption, Ovulation
Key event 1074, AOP-Wiki

Level of organisation: Individual
Component: process abnormal ovulation (MP:0001928), action disrupted
Upstream events: Decreased, LH Surge from anterior pituitary
Downstream events: Increased, circulating estrogen levels

Part of:
- GnRH pulse disruption leading to mammary adenomas and carcinomas in the SD rat. (AOP 168, as key event)
- GnRH pulse disruption leading to pituitary adenomas and carcinomas in the SD rat. (AOP 169, as key event)